Equation: NAD(+) + NADPH = NADH + NADP(+)
Participants:
- NAD(+) [NAD(1−)]: CHEBI:57540; formula C21H26N7O14P2, charge -1; SMILES NC(=O)c1ccc[n+]([C@@H]2O[C@H](COP(=O)([O-])OP(=O)([O-])OC[C@H]3O[C@@H](n4cnc5c(N)ncnc54)[C@H](O)[C@@H]3O)[C@@H](O)[C@H]2O)c1
- NADPH [NADPH(4−)]: CHEBI:57783; formula C21H26N7O17P3, charge -4; SMILES NC(=O)C1=CN([C@@H]2O[C@H](COP(=O)([O-])OP(=O)([O-])OC[C@H]3O[C@@H](n4cnc5c(N)ncnc54)[C@H](OP(=O)([O-])[O-])[C@@H]3O)[C@@H](O)[C@H]2O)C=CC1
- NADH [NADH(2−)]: CHEBI:57945; formula C21H27N7O14P2, charge -2; SMILES NC(=O)C1=CN([C@@H]2O[C@H](COP(=O)([O-])OP(=O)([O-])OC[C@H]3O[C@@H](n4cnc5c(N)ncnc54)[C@H](O)[C@@H]3O)[C@@H](O)[C@H]2O)C=CC1
- NADP(+) [NADP(3−)]: CHEBI:58349; formula C21H25N7O17P3, charge -3; SMILES NC(=O)c1ccc[n+]([C@@H]2O[C@H](COP(=O)([O-])OP(=O)([O-])OC[C@H]3O[C@@H](n4cnc5c(N)ncnc54)[C@H](OP(=O)([O-])[O-])[C@@H]3O)[C@@H](O)[C@H]2O)c1
Reaction SMILES (left to right): NC(=O)C1=CC=C[N+]([C@@H]2O[C@H](COP(=O)([O-])OP(=O)([O-])OC[C@H]3O[C@@H](N4C=NC5=C4N=CN=C5N)[C@H](O)[C@@H]3O)[C@@H](O)[C@H]2O)=C1.NC(=O)C1=CN([C@@H]2O[C@H](COP(=O)([O-])OP(=O)([O-])OC[C@H]3O[C@@H](N4C=NC5=C4N=CN=C5N)[C@H](OP(=O)([O-])[O-])[C@@H]3O)[C@@H](O)[C@H]2O)C=CC1>>NC(=O)C1=CN([C@@H]2O[C@H](COP(=O)([O-])OP(=O)([O-])OC[C@H]3O[C@@H](N4C=NC5=C4N=CN=C5N)[C@H](O)[C@@H]3O)[C@@H](O)[C@H]2O)C=CC1.NC(=O)C1=CC=C[N+]([C@@H]2O[C@H](COP(=O)([O-])OP(=O)([O-])OC[C@H]3O[C@@H](N4C=NC5=C4N=CN=C5N)[C@H](OP(=O)([O-])[O-])[C@@H]3O)[C@@H](O)[C@H]2O)=C1
Status: approved, chemically balanced.

Enzymes curated in Swiss-Prot (95 proteins, 95 organisms):
- Escherichia coli (strain K12): sthA (P27306; physiological direction left-to-right; experimental; PMID:9922271)
- Aliivibrio fischeri (strain ATCC 700601 / ES114) (Vibrio fischeri): sthA (Q5E212; by sequence model)
- Azotobacter vinelandii: sthA (Q9XBQ9)
- Azotobacter vinelandii (strain DJ / ATCC BAA-1303): sthA (C1DR10; by sequence model)
- Chromohalobacter israelensis (strain ATCC BAA-138 / DSM 3043 / CIP 106854 / NCIMB 13768 / 1H11) (Chromohalobacter salexigens): sthA (Q1QX78; by sequence model)
- Citrobacter koseri (strain ATCC BAA-895 / CDC 4225-83 / SGSC4696): sthA (A8AKW0; by sequence model)
- Colwellia psychrerythraea (strain 34H / ATCC BAA-681) (Vibrio psychroerythus): sthA (Q48A14; by sequence model)
- Ectopseudomonas mendocina (strain ymp) (Pseudomonas mendocina): sthA (A4XSQ1; by sequence model)
- Enterobacter sp. (strain 638): sthA (A4WG49; by sequence model)
- Erwinia tasmaniensis (strain DSM 17950 / CFBP 7177 / CIP 109463 / NCPPB 4357 / Et1/99): sthA (B2VGA0; by sequence model)
- Escherichia coli (strain 55989 / EAEC): sthA (B7LA64; by sequence model)
- Escherichia coli (strain ATCC 8739 / DSM 1576 / NBRC 3972 / NCIMB 8545 / WDCM 00012 / Crooks): sthA (B1IVB6; by sequence model)
- Escherichia coli (strain K12 / DH10B): sthA (B1XBX3; by sequence model)
- Escherichia coli (strain K12 / MC4100 / BW2952): sthA (C5A0R1; by sequence model)
- Escherichia coli (strain SE11): sthA (B6I5I0; by sequence model)
- Escherichia coli (strain SMS-3-5 / SECEC): sthA (B1LNS2; by sequence model)
- Escherichia coli (strain UTI89 / UPEC): sthA (Q1R3U7; by sequence model)
- Escherichia coli O127:H6 (strain E2348/69 / EPEC): sthA (B7UNU0; by sequence model)
- Escherichia coli O139:H28 (strain E24377A / ETEC): sthA (A7ZUI2; by sequence model)
- Escherichia coli O157:H7: sthA (Q8X727; by sequence model)
- Escherichia coli O157:H7 (strain EC4115 / EHEC): sthA (B5Z064; by sequence model)
- Escherichia coli O17:K52:H18 (strain UMN026 / ExPEC): sthA (B7NFR2; by sequence model)
- Escherichia coli O1:K1 / APEC: sthA (A1AIE2; by sequence model)
- Escherichia coli O45:K1 (strain S88 / ExPEC): sthA (B7MIA0; by sequence model)
- Escherichia coli O6:H1 (strain CFT073 / ATCC 700928 / UPEC): sthA (Q8FB93; by sequence model)
- Escherichia coli O6:K15:H31 (strain 536 / UPEC): sthA (Q0TA96; by sequence model)
- Escherichia coli O7:K1 (strain IAI39 / ExPEC): sthA (B7NU38; by sequence model)
- Escherichia coli O8 (strain IAI1): sthA (B7M718; by sequence model)
- Escherichia coli O81 (strain ED1a): sthA (B7MR55; by sequence model)
- Escherichia coli O9:H4 (strain HS): sthA (A8A770; by sequence model)
- Escherichia fergusonii (strain ATCC 35469 / DSM 13698 / CCUG 18766 / IAM 14443 / JCM 21226 / LMG 7866 / NBRC 102419 / NCTC 12128 / CDC 0568-73): sthA (B7LUN3; by sequence model)
- Hahella chejuensis (strain KCTC 2396): sthA (Q2SIP2; by sequence model)
- Hamiltonella defensa subsp. Acyrthosiphon pisum (strain 5AT): sthA (C4K3I8; by sequence model)
- Klebsiella pneumoniae subsp. pneumoniae (strain ATCC 700721 / MGH 78578): sthA (A6TGE6; by sequence model)
- Klebsiella variicola (strain 342) (Klebsiella pneumoniae): sthA (B5XZ14; by sequence model)
- Marinobacter nauticus (strain ATCC 700491 / DSM 11845 / VT8) (Marinobacter aquaeolei): sthA (A1U1Y5; by sequence model)
- Marinomonas sp. (strain MWYL1): sthA (A6VW16; by sequence model)
- Mycobacterium bovis (strain ATCC BAA-935 / AF2122/97): sthA (P66007)
- Mycobacterium bovis (strain BCG / Pasteur 1173P2): sthA (A1KM51; by sequence model)
- Mycobacterium bovis (strain BCG / Tokyo 172 / ATCC 35737 / TMC 1019): sthA (C1AFH2; by sequence model)
- Mycobacterium tuberculosis (strain ATCC 25177 / H37Ra): sthA (A5U665; by sequence model)
- Mycobacterium tuberculosis (strain ATCC 25618 / H37Rv): sthA (P9WHH5)
- Mycobacterium tuberculosis (strain CDC 1551 / Oshkosh): sthA (P9WHH4)
- Pectobacterium atrosepticum (strain SCRI 1043 / ATCC BAA-672) (Erwinia carotovora subsp. atroseptica): sthA (Q6CZB1; by sequence model)
- Pectobacterium carotovorum subsp. carotovorum (Erwinia carotovora subsp. carotovora): sthA (P71317)
- Photobacterium profundum (strain SS9): sthA (Q6LLT9; by sequence model)
- Photorhabdus laumondii subsp. laumondii (strain DSM 15139 / CIP 105565 / TT01) (Photorhabdus luminescens subsp. laumondii): sthA (Q7MBG9; by sequence model)
- Proteus mirabilis (strain HI4320): sthA (B4F1H1; by sequence model)
- Pseudomonas aeruginosa (strain ATCC 15692 / DSM 22644 / CIP 104116 / JCM 14847 / LMG 12228 / 1C / PRS 101 / PAO1): sthA (P57112)
- Pseudomonas aeruginosa (strain LESB58): sthA (B7UZU5; by sequence model)
- Pseudomonas aeruginosa (strain UCBPP-PA14): sthA (Q02PF5; by sequence model)
- Pseudomonas entomophila (strain DSM 28517 / CCUG 61470 / CECT 7985 / L48): sthA (Q1I7F0; by sequence model)
- Pseudomonas fluorescens: sthA (O05139)
- Pseudomonas fluorescens (strain ATCC BAA-477 / NRRL B-23932 / Pf-5): sthA (Q4KFA6; by sequence model)
- Pseudomonas fluorescens (strain Pf0-1): sthA (Q3K9F5; by sequence model)
- Pseudomonas fluorescens (strain SBW25): sthA (C3K4W1; by sequence model)
- Pseudomonas paraeruginosa (strain DSM 24068 / PA7) (Pseudomonas aeruginosa (strain PA7)): sthA (A6V3A6; by sequence model)
- Pseudomonas putida (strain ATCC 47054 / DSM 6125 / CFBP 8728 / NCIMB 11950 / KT2440): sthA (Q88KY8; by sequence model)
- Pseudomonas putida (strain ATCC 700007 / DSM 6899 / JCM 31910 / BCRC 17059 / LMG 24140 / F1): sthA (A5W6F5; by sequence model)
- Pseudomonas putida (strain GB-1): sthA (B0KH90; by sequence model)
- Pseudomonas putida (strain W619): sthA (B1J606; by sequence model)
- Pseudomonas savastanoi pv. phaseolicola (strain 1448A / Race 6) (Pseudomonas syringae pv. phaseolicola (strain 1448A / Race 6)): sthA (Q48KI8; by sequence model)
- Pseudomonas syringae pv. syringae (strain B728a): sthA (Q4ZV77; by sequence model)
- Pseudomonas syringae pv. tomato (strain ATCC BAA-871 / DC3000): sthA (Q884I6; by sequence model)
- Salmonella choleraesuis (strain SC-B67): sthA (Q57H91; by sequence model)
- Salmonella enteritidis PT4 (strain P125109): sthA (B5QXQ7; by sequence model)
- Salmonella gallinarum (strain 287/91 / NCTC 13346): sthA (B5REZ6; by sequence model)
- Salmonella paratyphi A (strain AKU_12601): sthA (B5BJN6; by sequence model)
- Salmonella paratyphi A (strain ATCC 9150 / SARB42): sthA (Q5PK71; by sequence model)
- Salmonella paratyphi B (strain ATCC BAA-1250 / SPB7): sthA (A9N0H2; by sequence model)
- Salmonella paratyphi C (strain RKS4594): sthA (C0Q478; by sequence model)
- Salmonella typhi: sthA (P66009; by sequence model)
- Salmonella typhimurium (strain LT2 / SGSC1412 / ATCC 700720): sthA (P66008; by sequence model)
- Serratia proteamaculans (strain 568): sthA (A8GL77; by sequence model)
- Shigella boydii serotype 18 (strain CDC 3083-94 / BS512): sthA (B2TWF7; by sequence model)
- Shigella flexneri: sthA (Q83MI1; by sequence model)
- Sodalis glossinidius (strain morsitans): sthA (Q2NQZ3; by sequence model)
- Stutzerimonas stutzeri (strain A1501) (Pseudomonas stutzeri): sthA (A4VMU6; by sequence model)
- Vibrio atlanticus (strain LGP32) (Vibrio splendidus (strain Mel32)): sthA (B7VM91; by sequence model)
- Vibrio cholerae serotype O1 (strain ATCC 39315 / El Tor Inaba N16961): sthA (P50529)
- Vibrio cholerae serotype O1 (strain ATCC 39541 / Classical Ogawa 395 / O395): sthA (A5F4K5; by sequence model)
- Vibrio cholerae serotype O1 (strain M66-2): sthA (C3LPZ2; by sequence model)
- Vibrio parahaemolyticus serotype O3:K6 (strain RIMD 2210633): sthA (Q87KN5; by sequence model)
- Vibrio vulnificus (strain CMCP6): sthA (Q8DD46; by sequence model)
- Vibrio vulnificus (strain YJ016): sthA (Q7MQ83; by sequence model)
- Yersinia enterocolitica serotype O:8 / biotype 1B (strain NCTC 13174 / 8081): sthA (A1JI37; by sequence model)
- Yersinia pestis: sthA (Q8ZA97; by sequence model)
- Yersinia pestis (strain Pestoides F): sthA (A4TRG4; by sequence model)
- Yersinia pestis bv. Antiqua (strain Angola): sthA (A9R6N5; by sequence model)
- Yersinia pestis bv. Antiqua (strain Antiqua): sthA (Q1CBU5; by sequence model)
- Yersinia pestis bv. Antiqua (strain Nepal516): sthA (Q1CNP4; by sequence model)
- Yersinia pseudotuberculosis serotype I (strain IP32953): sthA (Q66G61; by sequence model)
- Yersinia pseudotuberculosis serotype IB (strain PB1/+): sthA (B2JZF3; by sequence model)
- Yersinia pseudotuberculosis serotype O:1b (strain IP 31758): sthA (A7FD10; by sequence model)
- Yersinia pseudotuberculosis serotype O:3 (strain YPIII): sthA (B1JQ50; by sequence model)

Literature: PMID:16083909, PMID:12791694, PMID:15323556, PMID:12564924, PMID:17323922, PMID:11231296, PMID:11751816, PMID:16533815

Enzyme classification: EC 1.6.1.1, NAD(P)(+) transhydrogenase (Si-specific); EC 1.6.1.3, NAD(P)(+) transhydrogenase
Gene Ontology function: GO:0003957 NAD(P)+ transhydrogenase (Si-specific) activity
Cross-references: M-CSA M0116; EcoCyc PYRNUTRANSHYDROGEN-RXN; MetaCyc PYRNUTRANSHYDROGEN-RXN; KEGG R00112
Rhea entry RHEA:11692.
